Relations of Homo sapiens (3,4-dihydroxyphenyl)acetate in Recon X, through Pathway Commons
The pairs below are inferred automatically from reactions and complexes. Any citations are for those, not for the pair itself.

(3,4-dihydroxyphenyl)acetate is produced from 3,4-dihydroxyphenylacetaldehyde [PMID 2071588, 11306106].
(3,4-dihydroxyphenyl)acetate is used to produce 3,4-dihydroxyphenylacetaldehyde [PMID 2071588, 11306106]; S-adenosyl-L-homocysteine [PMID 1847521]; homovanillic acid [PMID 1847521, 13416264].
(3,4-dihydroxyphenyl)acetate reacts with S-adenosyl-L-methionine [PMID 1847521].